glpT, sn-glycerol-3-phosphate transporter (Escherichia coli K-12)
============================================================

Lipid-related gene in the LIPID MAPS Proteome Database (LMP007557). Gene ID 946704. UniProt P08194.

Synonyms: ECK2232; JW2234
Summary: GlpT exhanges cytoplasmic phosphate for glycerol phosphate. [More information is available at EcoGene: EG10401]. GlpT is the major Escherichia coli uptake system for glycerol-3-phosphate, and this transporter belongs to the Major Facilitator Superfamily (MFS) of transporters . [More information is available at EcoCyc: EG10401].
Function: Responsible for glycerol-3-phosphate uptake.
Similarity: Belongs to the major facilitator superfamily. Organophosphate:Pi antiporter (OPA) (TC 2.A.1.4) family. {ECO:0000305}.
Subcellular Location: Cell inner membrane; Multi-pass membrane protein.
Subunit: Monomer.
GO function: glycerol-3-phosphate transmembrane transporter activity (IEA); glycerol-phosphate:inorganic phosphate antiporter activity (IDA); organophosphate:inorganic phosphate antiporter activity (IMP)
GO process: glycerol-3-phosphate transport (IDA); glycerol metabolic process (IEA); glycerol transport (IDA); phosphate ion transmembrane transport (IMP); transport (IGI)
GO component: integral component of membrane (IEA); plasma membrane (IEA)
Domains: G3P_transporter; MFS_dom_general_subst_transpt; Major facilitator superfamily; Major facilitator superfamily domain; Sugar phosphate transporter; Sugar-P_transporter_CS